Organism: Solibacter usitatus (strain Ellin6076)

Member: Uronate isomerase, gene uxaC (Acid_5330), UniProt Q01VN6, EC 5.3.1.12
  D-glucuronate = D-fructuronate [RHEA:13049]
  aldehydo-D-galacturonate = keto-D-tagaturonate [RHEA:27702]
  Evidence for the pathway: by sequence model

Pathway: pentose and glucuronate interconversion (carbohydrate metabolism) in Solibacter usitatus (strain Ellin6076).
